One subsystem of Chang2011_MetabolicNetworkReconstruction_ChlamydomonasReinhardtii (BioModels MODEL1106200000), a genome-scale metabolic model of Chlamydomonas reinhardtii: 348 reactions and 49 genes (part 2 of 5).

55. digalactosyl-diacylglycerol galactohydrolase (18:3(9Z,12Z,15Z)/16:3(7Z,10Z,13Z))
   Digalactosyldiacylglycerol (1-(9Z,12Z,15Z)-octadecatrienoyl,2-(7Z,10Z,13Z)-hexadecatrienoyl, 18:3(9Z,12Z,15Z)/16:3(7Z,10Z,13Z)) + H2O -> D-Galactose + Monogalactosyldiacylglycerol (1-(9Z,12Z,15Z)-octadecatrienoyl,2-(7Z,10Z,13Z)-hexadecatrienoyl, 18:3(9Z,12Z,15Z)/16:3(7Z,10Z,13Z))  (chloroplast)
   Genes: CRv4_Au5.s1.g1496.t1

56. omega-3 desaturase (18:3(9Z,12Z,15Z)/16:4(4Z,7Z,10Z,13Z)) (DGDG)
   Digalactosyldiacylglycerol (1-(9Z,12Z,15Z)-octadecatrienoyl,2-(7Z,10Z,13Z)-hexadecatrienoyl, 18:3(9Z,12Z,15Z)/16:3(7Z,10Z,13Z)) + Oxidized ferredoxin + 4 Nicotinamide adenine dinucleotide phosphate - reduced + O2 -> Digalactosyldiacylglycerol (1-(9Z,12Z,15Z)-octadecatrienoyl,2-(4Z,7Z,10Z,13Z)-hexadecatetraenoyl, 18:3(9Z,12Z,15Z)/16:4(4Z,7Z,10Z,13Z)) + Reduced ferredoxin + 2 H2O + 4 Nicotinamide adenine dinucleotide phosphate  (chloroplast)
   Genes: (CRv4_Au5.s1.g1737.t1 and CRv4_Au5.s16.g6229.t1) or (CRv4_Au5.s1.g1737.t1 and CRv4_Au5.s17.g7064.t1) or (CRv4_Au5.s1.g1737.t1 and CRv4_Au5.s3.g10824.t1) or (CRv4_Au5.s1.g1737.t1 and CRv4_Au5.s6.g13523.t1) or (CRv4_Au5.s1.g1737.t1 and CRv4_Au5.s7.g14133.t1)

57. omega-6 desaturase (18:2(9Z,12Z)/16:2(7Z,10Z)) (DGDG)
   Digalactosyldiacylglycerol (1-(9Z)-octadecenoyl,2-(7Z,10Z)-hexadecadienoyl, 18:1(9Z)/16:2(7Z,10Z)) + Oxidized ferredoxin + 4 Nicotinamide adenine dinucleotide phosphate - reduced + O2 -> Digalactosyldiacylglycerol (1-(9Z,12Z)-octadecadienoyl,2-(7Z,10Z)-hexadecadienoyl, 18:2(9Z,12Z)/16:2(7Z,10Z)) + Reduced ferredoxin + 2 H2O + 4 Nicotinamide adenine dinucleotide phosphate  (chloroplast)
   Genes: (CRv4_Au5.s13.g4871.t1 and CRv4_Au5.s16.g6229.t1) or (CRv4_Au5.s13.g4871.t1 and CRv4_Au5.s17.g7064.t1) or (CRv4_Au5.s13.g4871.t1 and CRv4_Au5.s3.g10824.t1) or (CRv4_Au5.s13.g4871.t1 and CRv4_Au5.s6.g13523.t1) or (CRv4_Au5.s13.g4871.t1 and CRv4_Au5.s7.g14133.t1)

58. digalatcosyldiacylglycerol 16-carbon delta4-desaturase (18:2(9Z,12Z)/16:3(4Z,7Z,10Z))
   Digalactosyldiacylglycerol (1-(9Z,12Z)-octadecadienoyl,2-(7Z,10Z)-hexadecadienoyl, 18:2(9Z,12Z)/16:2(7Z,10Z)) + Oxidized ferredoxin + 4 Nicotinamide adenine dinucleotide phosphate - reduced + O2 -> Digalactosyldiacylglycerol (1-(9Z,12Z)-octadecadienoyl,2-(4Z,7Z,10Z)-hexadecatrienoyl, 18:2(9Z,12Z)/16:3(4Z,7Z,10Z)) + Reduced ferredoxin + 2 H2O + 4 Nicotinamide adenine dinucleotide phosphate  (chloroplast)
   Genes: CRv4_Au5.s16.g6229.t1 or CRv4_Au5.s17.g7064.t1 or CRv4_Au5.s3.g10824.t1 or CRv4_Au5.s6.g13523.t1 or CRv4_Au5.s7.g14133.t1

59. digalactosyl-diacylglycerol galactohydrolase (18:2(9Z,12Z)/16:2(7Z,10))
   Digalactosyldiacylglycerol (1-(9Z,12Z)-octadecadienoyl,2-(7Z,10Z)-hexadecadienoyl, 18:2(9Z,12Z)/16:2(7Z,10Z)) + H2O -> D-Galactose + Monogalactosyldiacylglycerol (1-(9Z,12Z)-octadecadienoyl,2-(7Z,10Z)-hexadecadienoyl, 18:2(9Z,12Z)/16:2(7Z,10Z))  (chloroplast)
   Genes: CRv4_Au5.s1.g1496.t1

60. omega-3 desaturase (18:2(9Z,12Z)/16:3(7Z,10Z,13Z)) (DGDG)
   Digalactosyldiacylglycerol (1-(9Z,12Z)-octadecadienoyl,2-(7Z,10Z)-hexadecadienoyl, 18:2(9Z,12Z)/16:2(7Z,10Z)) + Oxidized ferredoxin + 4 Nicotinamide adenine dinucleotide phosphate - reduced + O2 -> Digalactosyldiacylglycerol (1-(9Z,12Z)-octadecadienoyl,2-(7Z,10Z,13Z)-hexadecatrienoyl, 18:2(9Z,12Z)/16:3(7Z,10Z,13Z)) + Reduced ferredoxin + 2 H2O + 4 Nicotinamide adenine dinucleotide phosphate  (chloroplast)
   Genes: (CRv4_Au5.s1.g1737.t1 and CRv4_Au5.s16.g6229.t1) or (CRv4_Au5.s1.g1737.t1 and CRv4_Au5.s17.g7064.t1) or (CRv4_Au5.s1.g1737.t1 and CRv4_Au5.s3.g10824.t1) or (CRv4_Au5.s1.g1737.t1 and CRv4_Au5.s6.g13523.t1) or (CRv4_Au5.s1.g1737.t1 and CRv4_Au5.s7.g14133.t1)

61. omega-3 desaturase (18:3(9Z,12Z,15Z)/16:2(7Z,10Z)) (DGDG)
   Digalactosyldiacylglycerol (1-(9Z,12Z)-octadecadienoyl,2-(7Z,10Z)-hexadecadienoyl, 18:2(9Z,12Z)/16:2(7Z,10Z)) + Oxidized ferredoxin + 4 Nicotinamide adenine dinucleotide phosphate - reduced + O2 -> Digalactosyldiacylglycerol (1-(9Z,12Z,15Z)-octadecatrienoyl,2-(7Z,10Z)-hexadecadienoyl, 18:3(9Z,12Z,15Z)/16:2(7Z,10Z)) + Reduced ferredoxin + 2 H2O + 4 Nicotinamide adenine dinucleotide phosphate  (chloroplast)
   Genes: (CRv4_Au5.s1.g1737.t1 and CRv4_Au5.s16.g6229.t1) or (CRv4_Au5.s1.g1737.t1 and CRv4_Au5.s17.g7064.t1) or (CRv4_Au5.s1.g1737.t1 and CRv4_Au5.s3.g10824.t1) or (CRv4_Au5.s1.g1737.t1 and CRv4_Au5.s6.g13523.t1) or (CRv4_Au5.s1.g1737.t1 and CRv4_Au5.s7.g14133.t1)

62. digalatcosyldiacylglycerol 16-carbon delta4-desaturase (18:3(9Z,12Z,15Z)/16:3(4Z,7Z,10Z))
   Digalactosyldiacylglycerol (1-(9Z,12Z,15Z)-octadecatrienoyl,2-(7Z,10Z)-hexadecadienoyl, 18:3(9Z,12Z,15Z)/16:2(7Z,10Z)) + Oxidized ferredoxin + 4 Nicotinamide adenine dinucleotide phosphate - reduced + O2 -> Digalactosyldiacylglycerol (1-(9Z,12Z,15Z)-octadecatrienoyl,2-(4Z,7Z,10Z)-hexadecatrienoyl, 18:3(9Z,12Z,15Z)/16:3(4Z,7Z,10Z)) + Reduced ferredoxin + 2 H2O + 4 Nicotinamide adenine dinucleotide phosphate  (chloroplast)
   Genes: CRv4_Au5.s16.g6229.t1 or CRv4_Au5.s17.g7064.t1 or CRv4_Au5.s3.g10824.t1 or CRv4_Au5.s6.g13523.t1 or CRv4_Au5.s7.g14133.t1

63. digalactosyl-diacylglycerol galactohydrolase (18:3(9Z,12Z,15Z)/16:2(7Z,10))
   Digalactosyldiacylglycerol (1-(9Z,12Z,15Z)-octadecatrienoyl,2-(7Z,10Z)-hexadecadienoyl, 18:3(9Z,12Z,15Z)/16:2(7Z,10Z)) + H2O -> D-Galactose + Monogalactosyldiacylglycerol (1-(9Z,12Z,15Z)-octadecatrienoyl,2-(7Z,10Z)-hexadecadienoyl, 18:3(9Z,12Z,15Z)/16:2(7Z,10Z))  (chloroplast)
   Genes: CRv4_Au5.s1.g1496.t1

64. omega-3 desaturase (18:3(9Z,12Z,15Z)/16:3(7Z,10Z,13Z)) (DGDG)
   Digalactosyldiacylglycerol (1-(9Z,12Z,15Z)-octadecatrienoyl,2-(7Z,10Z)-hexadecadienoyl, 18:3(9Z,12Z,15Z)/16:2(7Z,10Z)) + Oxidized ferredoxin + 4 Nicotinamide adenine dinucleotide phosphate - reduced + O2 -> Digalactosyldiacylglycerol (1-(9Z,12Z,15Z)-octadecatrienoyl,2-(7Z,10Z,13Z)-hexadecatrienoyl, 18:3(9Z,12Z,15Z)/16:3(7Z,10Z,13Z)) + Reduced ferredoxin + 2 H2O + 4 Nicotinamide adenine dinucleotide phosphate  (chloroplast)
   Genes: (CRv4_Au5.s1.g1737.t1 and CRv4_Au5.s16.g6229.t1) or (CRv4_Au5.s1.g1737.t1 and CRv4_Au5.s17.g7064.t1) or (CRv4_Au5.s1.g1737.t1 and CRv4_Au5.s3.g10824.t1) or (CRv4_Au5.s1.g1737.t1 and CRv4_Au5.s6.g13523.t1) or (CRv4_Au5.s1.g1737.t1 and CRv4_Au5.s7.g14133.t1)

65. omega-6 desaturase (18:2(9Z,12Z)/16:1(7Z)) (DGDG)
   Digalactosyldiacylglycerol (1-(9Z)-octadecenoyl,2-(7Z)-hexadecenoyl, 18:1(9Z)/16:1(7Z)) + Oxidized ferredoxin + 4 Nicotinamide adenine dinucleotide phosphate - reduced + O2 -> Digalactosyldiacylglycerol (1-(9Z,12Z)-octadecadienoyl,2-(7Z)-hexadecenoyl, 18:2(9Z,12Z)/16:1(7Z)) + Reduced ferredoxin + 2 H2O + 4 Nicotinamide adenine dinucleotide phosphate  (chloroplast)
   Genes: (CRv4_Au5.s13.g4871.t1 and CRv4_Au5.s16.g6229.t1) or (CRv4_Au5.s13.g4871.t1 and CRv4_Au5.s17.g7064.t1) or (CRv4_Au5.s13.g4871.t1 and CRv4_Au5.s3.g10824.t1) or (CRv4_Au5.s13.g4871.t1 and CRv4_Au5.s6.g13523.t1) or (CRv4_Au5.s13.g4871.t1 and CRv4_Au5.s7.g14133.t1)

66. digalactosyl-diacylglycerol galactohydrolase (18:2(9Z,12Z)/16:1(7Z))
   Digalactosyldiacylglycerol (1-(9Z,12Z)-octadecadienoyl,2-(7Z)-hexadecenoyl, 18:2(9Z,12Z)/16:1(7Z)) + H2O -> D-Galactose + Monogalactosyldiacylglycerol (1-(9Z,12Z)-octadecadienoyl,2-(7Z)-hexadecenoyl, 18:2(9Z,12Z)/16:1(7Z))  (chloroplast)
   Genes: CRv4_Au5.s1.g1496.t1

67. omega-6 desaturase (18:2(9Z,12Z)/16:2(7Z,10Z)) (DGDG)
   Digalactosyldiacylglycerol (1-(9Z,12Z)-octadecadienoyl,2-(7Z)-hexadecenoyl, 18:2(9Z,12Z)/16:1(7Z)) + Oxidized ferredoxin + 4 Nicotinamide adenine dinucleotide phosphate - reduced + O2 -> Digalactosyldiacylglycerol (1-(9Z,12Z)-octadecadienoyl,2-(7Z,10Z)-hexadecadienoyl, 18:2(9Z,12Z)/16:2(7Z,10Z)) + Reduced ferredoxin + 2 H2O + 4 Nicotinamide adenine dinucleotide phosphate  (chloroplast)
   Genes: (CRv4_Au5.s13.g4871.t1 and CRv4_Au5.s16.g6229.t1) or (CRv4_Au5.s13.g4871.t1 and CRv4_Au5.s17.g7064.t1) or (CRv4_Au5.s13.g4871.t1 and CRv4_Au5.s3.g10824.t1) or (CRv4_Au5.s13.g4871.t1 and CRv4_Au5.s6.g13523.t1) or (CRv4_Au5.s13.g4871.t1 and CRv4_Au5.s7.g14133.t1)

68. digalactosyl-diacylglycerol galactohydrolase (18:1(9Z)/16:0)
   Digalactosyldiacylglycerol (1-(9Z)-octadecenoyl,2-hexadecanoyl, 18:1(9Z)/16:0) + H2O -> D-Galactose + Monogalactosyldiacylglycerol (1-(9Z)-octadecenoyl,2-hexadecanoyl, 18:1(9Z)/16:0)  (chloroplast)
   Genes: CRv4_Au5.s1.g1496.t1

69. monogalatcosyldiacylglycerol palmitate delta7-desaturase (18:1(9Z)/16:1(7Z))
   Oxidized ferredoxin + Monogalactosyldiacylglycerol (1-(9Z)-octadecenoyl,2-hexadecanoyl, 18:1(9Z)/16:0) + 4 Nicotinamide adenine dinucleotide phosphate - reduced + O2 -> Reduced ferredoxin + 2 H2O + Monogalactosyldiacylglycerol (1-(9Z)-octadecenoyl,2-(7Z)-hexadecenoyl, 18:1(9Z)/16:1(7Z)) + 4 Nicotinamide adenine dinucleotide phosphate  (chloroplast)
   Genes: (CRv4_Au5.s13.g4871.t1 and CRv4_Au5.s16.g6229.t1) or (CRv4_Au5.s13.g4871.t1 and CRv4_Au5.s17.g7064.t1) or (CRv4_Au5.s13.g4871.t1 and CRv4_Au5.s3.g10824.t1) or (CRv4_Au5.s13.g4871.t1 and CRv4_Au5.s6.g13523.t1) or (CRv4_Au5.s13.g4871.t1 and CRv4_Au5.s7.g14133.t1) or (CRv4_Au5.s9.g15418.t1 and CRv4_Au5.s16.g6229.t1) or (CRv4_Au5.s9.g15418.t1 and CRv4_Au5.s17.g7064.t1) or (CRv4_Au5.s9.g15418.t1 and CRv4_Au5.s3.g10824.t1) or (CRv4_Au5.s9.g15418.t1 and CRv4_Au5.s6.g13523.t1) or (CRv4_Au5.s9.g15418.t1 and CRv4_Au5.s7.g14133.t1)

70. omega-6 desaturase (18:2(9Z,12Z)/16:0) (MGDG)
   Oxidized ferredoxin + Monogalactosyldiacylglycerol (1-(9Z)-octadecenoyl,2-hexadecanoyl, 18:1(9Z)/16:0) + 4 Nicotinamide adenine dinucleotide phosphate - reduced + O2 -> Reduced ferredoxin + 2 H2O + Monogalactosyldiacylglycerol (1-(9Z,12Z)-octadecadienoyl,2-hexadecanoyl, 18:2(9Z,12Z)/16:0) + 4 Nicotinamide adenine dinucleotide phosphate  (chloroplast)
   Genes: (CRv4_Au5.s13.g4871.t1 and CRv4_Au5.s16.g6229.t1) or (CRv4_Au5.s13.g4871.t1 and CRv4_Au5.s17.g7064.t1) or (CRv4_Au5.s13.g4871.t1 and CRv4_Au5.s3.g10824.t1) or (CRv4_Au5.s13.g4871.t1 and CRv4_Au5.s6.g13523.t1) or (CRv4_Au5.s13.g4871.t1 and CRv4_Au5.s7.g14133.t1)

71. monogalatcosyldiacylglycerol palmitate delta7-desaturase (18:2(9Z,12Z)/16:1(7Z))
   Oxidized ferredoxin + Monogalactosyldiacylglycerol (1-(9Z,12Z)-octadecadienoyl,2-hexadecanoyl, 18:2(9Z,12Z)/16:0) + 4 Nicotinamide adenine dinucleotide phosphate - reduced + O2 -> Reduced ferredoxin + 2 H2O + Monogalactosyldiacylglycerol (1-(9Z,12Z)-octadecadienoyl,2-(7Z)-hexadecenoyl, 18:2(9Z,12Z)/16:1(7Z)) + 4 Nicotinamide adenine dinucleotide phosphate  (chloroplast)
   Genes: (CRv4_Au5.s13.g4871.t1 and CRv4_Au5.s16.g6229.t1) or (CRv4_Au5.s13.g4871.t1 and CRv4_Au5.s17.g7064.t1) or (CRv4_Au5.s13.g4871.t1 and CRv4_Au5.s3.g10824.t1) or (CRv4_Au5.s13.g4871.t1 and CRv4_Au5.s6.g13523.t1) or (CRv4_Au5.s13.g4871.t1 and CRv4_Au5.s7.g14133.t1) or (CRv4_Au5.s9.g15418.t1 and CRv4_Au5.s16.g6229.t1) or (CRv4_Au5.s9.g15418.t1 and CRv4_Au5.s17.g7064.t1) or (CRv4_Au5.s9.g15418.t1 and CRv4_Au5.s3.g10824.t1) or (CRv4_Au5.s9.g15418.t1 and CRv4_Au5.s6.g13523.t1) or (CRv4_Au5.s9.g15418.t1 and CRv4_Au5.s7.g14133.t1)

72. omega-3 desaturase (18:3(9Z,12Z,15Z)/16:0) (MGDG)
   Oxidized ferredoxin + Monogalactosyldiacylglycerol (1-(9Z,12Z)-octadecadienoyl,2-hexadecanoyl, 18:2(9Z,12Z)/16:0) + 4 Nicotinamide adenine dinucleotide phosphate - reduced + O2 -> Reduced ferredoxin + 2 H2O + Monogalactosyldiacylglycerol (1-(9Z,12Z,15Z)-octadecatrienoyl,2-hexadecanoyl, 18:3(9Z,12Z,15Z)/16:0) + 4 Nicotinamide adenine dinucleotide phosphate  (chloroplast)
   Genes: (CRv4_Au5.s1.g1737.t1 and CRv4_Au5.s16.g6229.t1) or (CRv4_Au5.s1.g1737.t1 and CRv4_Au5.s17.g7064.t1) or (CRv4_Au5.s1.g1737.t1 and CRv4_Au5.s3.g10824.t1) or (CRv4_Au5.s1.g1737.t1 and CRv4_Au5.s6.g13523.t1) or (CRv4_Au5.s1.g1737.t1 and CRv4_Au5.s7.g14133.t1)

73. omega-6 desaturase (18:2(9Z,12Z)/16:0) (DGDG)
   Digalactosyldiacylglycerol (1-(9Z)-octadecenoyl,2-hexadecanoyl, 18:1(9Z)/16:0) + Oxidized ferredoxin + 4 Nicotinamide adenine dinucleotide phosphate - reduced + O2 -> Digalactosyldiacylglycerol (1-(9Z,12Z)-octadecadienoyl,2-hexadecanoyl, 18:2(9Z,12Z)/16:0) + Reduced ferredoxin + 2 H2O + 4 Nicotinamide adenine dinucleotide phosphate  (chloroplast)
   Genes: (CRv4_Au5.s13.g4871.t1 and CRv4_Au5.s16.g6229.t1) or (CRv4_Au5.s13.g4871.t1 and CRv4_Au5.s17.g7064.t1) or (CRv4_Au5.s13.g4871.t1 and CRv4_Au5.s3.g10824.t1) or (CRv4_Au5.s13.g4871.t1 and CRv4_Au5.s6.g13523.t1) or (CRv4_Au5.s13.g4871.t1 and CRv4_Au5.s7.g14133.t1)

74. digalatcosyldiacylglycerol palmitate delta7-desaturase (18:2(9Z,12Z)/16:1(7Z))
   Digalactosyldiacylglycerol (1-(9Z,12Z)-octadecadienoyl,2-hexadecanoyl, 18:2(9Z,12Z)/16:0) + Oxidized ferredoxin + 4 Nicotinamide adenine dinucleotide phosphate - reduced + O2 -> Digalactosyldiacylglycerol (1-(9Z,12Z)-octadecadienoyl,2-(7Z)-hexadecenoyl, 18:2(9Z,12Z)/16:1(7Z)) + Reduced ferredoxin + 2 H2O + 4 Nicotinamide adenine dinucleotide phosphate  (chloroplast)
   Genes: (CRv4_Au5.s13.g4871.t1 and CRv4_Au5.s16.g6229.t1) or (CRv4_Au5.s13.g4871.t1 and CRv4_Au5.s17.g7064.t1) or (CRv4_Au5.s13.g4871.t1 and CRv4_Au5.s3.g10824.t1) or (CRv4_Au5.s13.g4871.t1 and CRv4_Au5.s6.g13523.t1) or (CRv4_Au5.s13.g4871.t1 and CRv4_Au5.s7.g14133.t1) or (CRv4_Au5.s9.g15418.t1 and CRv4_Au5.s16.g6229.t1) or (CRv4_Au5.s9.g15418.t1 and CRv4_Au5.s17.g7064.t1) or (CRv4_Au5.s9.g15418.t1 and CRv4_Au5.s3.g10824.t1) or (CRv4_Au5.s9.g15418.t1 and CRv4_Au5.s6.g13523.t1) or (CRv4_Au5.s9.g15418.t1 and CRv4_Au5.s7.g14133.t1)

75. digalactosyl-diacylglycerol galactohydrolase (18:2(9Z,12Z)/16:0)
   Digalactosyldiacylglycerol (1-(9Z,12Z)-octadecadienoyl,2-hexadecanoyl, 18:2(9Z,12Z)/16:0) + H2O -> D-Galactose + Monogalactosyldiacylglycerol (1-(9Z,12Z)-octadecadienoyl,2-hexadecanoyl, 18:2(9Z,12Z)/16:0)  (chloroplast)
   Genes: CRv4_Au5.s1.g1496.t1

76. omega-3 desaturase (18:3(9Z,12Z,15Z)/16:0) (DGDG)
   Digalactosyldiacylglycerol (1-(9Z,12Z)-octadecadienoyl,2-hexadecanoyl, 18:2(9Z,12Z)/16:0) + Oxidized ferredoxin + 4 Nicotinamide adenine dinucleotide phosphate - reduced + O2 -> Digalactosyldiacylglycerol (1-(9Z,12Z,15Z)-octadecatrienoyl,2-hexadecanoyl, 18:3(9Z,12Z,15Z)/16:0) + Reduced ferredoxin + 2 H2O + 4 Nicotinamide adenine dinucleotide phosphate  (chloroplast)
   Genes: (CRv4_Au5.s1.g1737.t1 and CRv4_Au5.s16.g6229.t1) or (CRv4_Au5.s1.g1737.t1 and CRv4_Au5.s17.g7064.t1) or (CRv4_Au5.s1.g1737.t1 and CRv4_Au5.s3.g10824.t1) or (CRv4_Au5.s1.g1737.t1 and CRv4_Au5.s6.g13523.t1) or (CRv4_Au5.s1.g1737.t1 and CRv4_Au5.s7.g14133.t1)

77. digalactosyl-diacylglycerol galactohydrolase (18:3(9Z,12Z,15Z)/16:0)
   Digalactosyldiacylglycerol (1-(9Z,12Z,15Z)-octadecatrienoyl,2-hexadecanoyl, 18:3(9Z,12Z,15Z)/16:0) + H2O -> D-Galactose + Monogalactosyldiacylglycerol (1-(9Z,12Z,15Z)-octadecatrienoyl,2-hexadecanoyl, 18:3(9Z,12Z,15Z)/16:0)  (chloroplast)
   Genes: CRv4_Au5.s1.g1496.t1

78. sulfolipid synthase (18:1(9Z)/16:0)
   1,2-Diacyl-sn-glycerol (1-(9Z)-octadecenoyl,2-hexadecanoyl, 18:1(9Z)/16:0) + UDP-6-sulfoquinovose -> H+ + Sulfoquinovosyldiacylglycerol (1-(9Z)-octadecenoyl,2-hexadecanoyl, 18:1(9Z)/16:0) + UDP  (chloroplast)
   Genes: CRv4_Au5.s1.g1736.t1

79. omega-6 desaturase (18:2(9Z,12Z)/16:0) (SQDG)
   Oxidized ferredoxin + 4 Nicotinamide adenine dinucleotide phosphate - reduced + O2 + Sulfoquinovosyldiacylglycerol (1-(9Z)-octadecenoyl,2-hexadecanoyl, 18:1(9Z)/16:0) -> Reduced ferredoxin + 2 H2O + 4 Nicotinamide adenine dinucleotide phosphate + Sulfoquinovosyldiacylglycerol (1-(9Z,12Z)-octadecadienoyl,2-hexadecanoyl, 18:2(9Z,12Z)/16:0)  (chloroplast)
   Genes: (CRv4_Au5.s13.g4871.t1 and CRv4_Au5.s16.g6229.t1) or (CRv4_Au5.s13.g4871.t1 and CRv4_Au5.s17.g7064.t1) or (CRv4_Au5.s13.g4871.t1 and CRv4_Au5.s3.g10824.t1) or (CRv4_Au5.s13.g4871.t1 and CRv4_Au5.s6.g13523.t1) or (CRv4_Au5.s13.g4871.t1 and CRv4_Au5.s7.g14133.t1)

80. omega-3 desaturase (18:3(9Z,12Z,15Z)/16:0) (SQDG)
   Oxidized ferredoxin + 4 Nicotinamide adenine dinucleotide phosphate - reduced + O2 + Sulfoquinovosyldiacylglycerol (1-(9Z,12Z)-octadecadienoyl,2-hexadecanoyl, 18:2(9Z,12Z)/16:0) -> Reduced ferredoxin + 2 H2O + 4 Nicotinamide adenine dinucleotide phosphate + Sulfoquinovosyldiacylglycerol (1-(9Z,12Z,15Z)-octadecatrienoyl,2-hexadecanoyl, 18:3(9Z,12Z,15Z)/16:0)  (chloroplast)
   Genes: (CRv4_Au5.s1.g1737.t1 and CRv4_Au5.s16.g6229.t1) or (CRv4_Au5.s1.g1737.t1 and CRv4_Au5.s17.g7064.t1) or (CRv4_Au5.s1.g1737.t1 and CRv4_Au5.s3.g10824.t1) or (CRv4_Au5.s1.g1737.t1 and CRv4_Au5.s6.g13523.t1) or (CRv4_Au5.s1.g1737.t1 and CRv4_Au5.s7.g14133.t1)

81. 1-octadec-9-enoyl-sn-glycerol 3-phosphateO-acyltransferase ((9Z)-C16:1) (ACP substrate)
   1-octadec-9-enoyl-sn-glycerol 3-phosphate + cis-hexadec-9-enoyl-[acyl-carrier protein] ((9Z)-n-C16:1) -> acyl carrier protein + 1-(9Z)-octadecenoyl,2-(9Z)-hexadecenoyl-sn-glycerol 3-phosphate  (chloroplast)
   Genes: CRv4_Au5.s13.g4608.t1 and CRv4_Au5.s2.g9504.t1

82. phosphatidate phosphatase (18:1(9Z)/16:1(9Z))
   H2O + 1-(9Z)-octadecenoyl,2-(9Z)-hexadecenoyl-sn-glycerol 3-phosphate -> 1,2-Diacyl-sn-glycerol (1-(9Z)-octadecenoyl,2-(9Z)-hexadecenoyl, 18:1(9Z)/16:1(9Z)) + Phosphate  (chloroplast)
   Genes: CRv4_Au5.s5.g11963.t1 or CRv4_Au5.s5.g12146.t1

83. diacylglycerol kinase (18:1(9Z)/16:1(9Z))
   1,2-Diacyl-sn-glycerol (1-(9Z)-octadecenoyl,2-(9Z)-hexadecenoyl, 18:1(9Z)/16:1(9Z)) + ATP -> ADP + H+ + 1-(9Z)-octadecenoyl,2-(9Z)-hexadecenoyl-sn-glycerol 3-phosphate  (chloroplast)
   Genes: CRv4_Au5.s7.g13684.t1

84. monogalactosyldiacylglycerol synthase (18:1(9Z)/16:1(9Z))
   1,2-Diacyl-sn-glycerol (1-(9Z)-octadecenoyl,2-(9Z)-hexadecenoyl, 18:1(9Z)/16:1(9Z)) + UDP-galactose -> H+ + Monogalactosyldiacylglycerol (1-(9Z)-octadecenoyl,2-(9Z)-hexadecenoyl, 18:1(9Z)/16:1(9Z)) + UDP  (chloroplast)
   Genes: CRv4_Au5.s13.g4766.t1

85. digalactosyldiacylglycerol synthase (18:1(9Z)/16:1(9Z))
   Monogalactosyldiacylglycerol (1-(9Z)-octadecenoyl,2-(9Z)-hexadecenoyl, 18:1(9Z)/16:1(9Z)) + UDP-galactose -> Digalactosyldiacylglycerol (1-(9Z)-octadecenoyl,2-(9Z)-hexadecenoyl, 18:1(9Z)/16:1(9Z)) + H+ + UDP  (chloroplast)
   Genes: CRv4_Au5.s13.g4734.t1

86. digalactosyl-diacylglycerol galactohydrolase (18:1(9Z)/16:1(9Z))
   Digalactosyldiacylglycerol (1-(9Z)-octadecenoyl,2-(9Z)-hexadecenoyl, 18:1(9Z)/16:1(9Z)) + H2O -> D-Galactose + Monogalactosyldiacylglycerol (1-(9Z)-octadecenoyl,2-(9Z)-hexadecenoyl, 18:1(9Z)/16:1(9Z))  (chloroplast)
   Genes: CRv4_Au5.s1.g1496.t1

87. omega-6 desaturase (18:2(9Z,12Z)/16:1(9Z)) (MGDG)
   Oxidized ferredoxin + Monogalactosyldiacylglycerol (1-(9Z)-octadecenoyl,2-(9Z)-hexadecenoyl, 18:1(9Z)/16:1(9Z)) + 4 Nicotinamide adenine dinucleotide phosphate - reduced + O2 -> Reduced ferredoxin + 2 H2O + Monogalactosyldiacylglycerol (1-(9Z,12Z)-octadecadienoyl,2-(9Z)-hexadecenoyl, 18:2(9Z,12Z)/16:1(9Z)) + 4 Nicotinamide adenine dinucleotide phosphate  (chloroplast)
   Genes: (CRv4_Au5.s13.g4871.t1 and CRv4_Au5.s16.g6229.t1) or (CRv4_Au5.s13.g4871.t1 and CRv4_Au5.s17.g7064.t1) or (CRv4_Au5.s13.g4871.t1 and CRv4_Au5.s3.g10824.t1) or (CRv4_Au5.s13.g4871.t1 and CRv4_Au5.s6.g13523.t1) or (CRv4_Au5.s13.g4871.t1 and CRv4_Au5.s7.g14133.t1)

88. omega-6 desaturase (18:2(9Z,12Z)/16:1(9Z)) (DGDG)
   Digalactosyldiacylglycerol (1-(9Z)-octadecenoyl,2-(9Z)-hexadecenoyl, 18:1(9Z)/16:1(9Z)) + Oxidized ferredoxin + 4 Nicotinamide adenine dinucleotide phosphate - reduced + O2 -> Digalactosyldiacylglycerol (1-(9Z,12Z)-octadecadienoyl,2-(9Z)-hexadecenoyl, 18:2(9Z,12Z)/16:1(9Z)) + Reduced ferredoxin + 2 H2O + 4 Nicotinamide adenine dinucleotide phosphate  (chloroplast)
   Genes: (CRv4_Au5.s13.g4871.t1 and CRv4_Au5.s16.g6229.t1) or (CRv4_Au5.s13.g4871.t1 and CRv4_Au5.s17.g7064.t1) or (CRv4_Au5.s13.g4871.t1 and CRv4_Au5.s3.g10824.t1) or (CRv4_Au5.s13.g4871.t1 and CRv4_Au5.s6.g13523.t1) or (CRv4_Au5.s13.g4871.t1 and CRv4_Au5.s7.g14133.t1)

89. digalactosyl-diacylglycerol galactohydrolase (18:2(9Z,12Z)/16:1(9Z))
   Digalactosyldiacylglycerol (1-(9Z,12Z)-octadecadienoyl,2-(9Z)-hexadecenoyl, 18:2(9Z,12Z)/16:1(9Z)) + H2O -> D-Galactose + Monogalactosyldiacylglycerol (1-(9Z,12Z)-octadecadienoyl,2-(9Z)-hexadecenoyl, 18:2(9Z,12Z)/16:1(9Z))  (chloroplast)
   Genes: CRv4_Au5.s1.g1496.t1

90. 1-octadec-9-enoyl-sn-glycerol 3-phosphateO-acyltransferase ((11Z)-C18:1) (ACP substrate)
   1-octadec-9-enoyl-sn-glycerol 3-phosphate + cis-octadec-11-enoyl-[acyl-carrier protein] ((11Z)-n-C18:1) -> acyl carrier protein + 1-(9Z)-octadecenoyl,2-(11Z)-octadecenoyl-sn-glycerol 3-phosphate  (chloroplast)
   Genes: CRv4_Au5.s13.g4608.t1 and CRv4_Au5.s2.g9504.t1

91. phosphatidate phosphatase (18:1(9Z)/18:1(11Z)), chloroplast
   H2O + 1-(9Z)-octadecenoyl,2-(11Z)-octadecenoyl-sn-glycerol 3-phosphate -> 1,2-Diacyl-sn-glycerol (1-(9Z)-octadecenoyl,2-(11Z)-octadecenoyl, 18:1(9Z)/18:1(11Z)) + Phosphate  (chloroplast)
   Genes: CRv4_Au5.s5.g11963.t1 or CRv4_Au5.s5.g12146.t1

92. diacylglycerol kinase (18:1(9Z)/18:1(11Z)), chloroplast
   1,2-Diacyl-sn-glycerol (1-(9Z)-octadecenoyl,2-(11Z)-octadecenoyl, 18:1(9Z)/18:1(11Z)) + ATP -> ADP + H+ + 1-(9Z)-octadecenoyl,2-(11Z)-octadecenoyl-sn-glycerol 3-phosphate  (chloroplast)
   Genes: CRv4_Au5.s7.g13684.t1

93. 1-octadec-9-enoyl-sn-glycerol 3-phosphateO-acyltransferase ((9Z)-C18:1) (ACP substrate)
   1-octadec-9-enoyl-sn-glycerol 3-phosphate + cis-octadec-9-enoyl-[acyl-carrier protein] ((9Z)-n-C18:1) -> acyl carrier protein + 1,2-di-(9Z)-octadecenoyl-sn-glycerol 3-phosphate  (chloroplast)
   Genes: CRv4_Au5.s13.g4608.t1 and CRv4_Au5.s2.g9504.t1

94. phosphatidate phosphatase (18:1(9Z)/18:1(9Z)), chloroplast
   H2O + 1,2-di-(9Z)-octadecenoyl-sn-glycerol 3-phosphate -> 1,2-Diacyl-sn-glycerol (1,2-di-(9Z)-octadecenoyl, 18:1(9Z)/18:1(9Z)) + Phosphate  (chloroplast)
   Genes: CRv4_Au5.s5.g11963.t1 or CRv4_Au5.s5.g12146.t1

95. diacylglycerol kinase (18:1(9Z)/18:1(9Z)), chloroplast
   1,2-Diacyl-sn-glycerol (1,2-di-(9Z)-octadecenoyl, 18:1(9Z)/18:1(9Z)) + ATP -> ADP + H+ + 1,2-di-(9Z)-octadecenoyl-sn-glycerol 3-phosphate  (chloroplast)
   Genes: CRv4_Au5.s7.g13684.t1

96. glycerol-3-phosphate acyltransferase ((11Z)-C18:1), EC 2.3.1.15
   Glycerol 3-phosphate + cis-octadec-11-enoyl-[acyl-carrier protein] ((11Z)-n-C18:1) -> 1-octadec-11-enoyl-sn-glycerol 3-phosphate + acyl carrier protein  (chloroplast)
   Genes: CRv4_Au5.s13.g4608.t1 and CRv4_Au5.s2.g9657.t1

97. 1-octadec-11-enoyl-sn-glycerol 3-phosphate O-acyltransferase (n-C16:0) (ACP substrate)
   1-octadec-11-enoyl-sn-glycerol 3-phosphate + Palmitoyl-ACP (n-C16:0ACP) -> acyl carrier protein + 1-(11Z)-octadecenoyl,2-hexadecanoyl-sn-glycerol 3-phosphate  (chloroplast)
   Genes: CRv4_Au5.s13.g4608.t1 and CRv4_Au5.s2.g9504.t1

98. phosphatidate phosphatase (18:1(11Z)/16:0)
   H2O + 1-(11Z)-octadecenoyl,2-hexadecanoyl-sn-glycerol 3-phosphate -> 1,2-Diacyl-sn-glycerol (1-(11Z)-octadecenoyl,2-hexadecanoyl, 18:1(11Z)/16:0) + Phosphate  (chloroplast)
   Genes: CRv4_Au5.s5.g11963.t1 or CRv4_Au5.s5.g12146.t1

99. diacylglycerol kinase (18:1(11Z)/16:0)
   1,2-Diacyl-sn-glycerol (1-(11Z)-octadecenoyl,2-hexadecanoyl, 18:1(11Z)/16:0) + ATP -> ADP + H+ + 1-(11Z)-octadecenoyl,2-hexadecanoyl-sn-glycerol 3-phosphate  (chloroplast)
   Genes: CRv4_Au5.s7.g13684.t1

100. sulfolipid synthase (18:1(11Z)/16:0)
   1,2-Diacyl-sn-glycerol (1-(11Z)-octadecenoyl,2-hexadecanoyl, 18:1(11Z)/16:0) + UDP-6-sulfoquinovose -> H+ + Sulfoquinovosyldiacylglycerol (1-(11Z)-octadecenoyl,2-hexadecanoyl, 18:1(11Z)/16:0) + UDP  (chloroplast)
   Genes: CRv4_Au5.s1.g1736.t1

101. 1-octadec-11-enoyl-sn-glycerol 3-phosphate O-acyltransferase ((9Z)-C18:1) (ACP substrate)
   1-octadec-11-enoyl-sn-glycerol 3-phosphate + cis-octadec-9-enoyl-[acyl-carrier protein] ((9Z)-n-C18:1) -> acyl carrier protein + 1-(11Z)-octadecenoyl,2-(9Z)-octadecenoyl-sn-glycerol 3-phosphate  (chloroplast)
   Genes: CRv4_Au5.s13.g4608.t1 and CRv4_Au5.s2.g9504.t1

102. phosphatidate phosphatase (18:1(11Z)/18:1(9Z)), chloroplast
   H2O + 1-(11Z)-octadecenoyl,2-(9Z)-octadecenoyl-sn-glycerol 3-phosphate -> 1,2-Diacyl-sn-glycerol (1-(11Z)-octadecenoyl,2-(9Z)-octadecenoyl, 18:1(11Z)/18:1(9Z)) + Phosphate  (chloroplast)
   Genes: CRv4_Au5.s5.g11963.t1 or CRv4_Au5.s5.g12146.t1

103. diacylglycerol kinase (18:1(11Z)/18:1(9Z)), chloroplast
   1,2-Diacyl-sn-glycerol (1-(11Z)-octadecenoyl,2-(9Z)-octadecenoyl, 18:1(11Z)/18:1(9Z)) + ATP -> ADP + H+ + 1-(11Z)-octadecenoyl,2-(9Z)-octadecenoyl-sn-glycerol 3-phosphate  (chloroplast)
   Genes: CRv4_Au5.s7.g13684.t1

104. glyceraldehyde oxidoreductase (NAD)
   (R)-Glycerate + 2 H+ + Nicotinamide adenine dinucleotide - reduced <-> D-Glyceraldehyde + H2O + Nicotinamide adenine dinucleotide  (cytosol)
   Genes: CRv4_Au5.s12.g3076.t1

105. alcohol dehydrogenase (glycerol, NAD), EC 1.1.1.21, 1.1.1.72
   D-Glyceraldehyde + H+ + Nicotinamide adenine dinucleotide - reduced <-> Glycerol + Nicotinamide adenine dinucleotide  (cytosol)
   Genes: CRv4_Au5.s2.g9414.t1

106. alcohol dehydrogenase (glycerol, NADP), EC 1.1.1.2, 1.1.1.21, 1.1.1.372
   D-Glyceraldehyde + H+ + Nicotinamide adenine dinucleotide phosphate - reduced <-> Glycerol + Nicotinamide adenine dinucleotide phosphate  (cytosol)
   Genes: CRv4_Au5.s2.g9414.t1

107. glycerol kinase, EC 2.7.1.30
   ATP + Glycerol -> ADP + Glycerol 3-phosphate + H+  (cytosol)
   Genes: CRv4_Au5.s4.g11760.t1

108. glycerol-3-phosphate: acyl-coa acyltransferase (16:0), EC 2.3.1.15
   Glycerol 3-phosphate + Palmitoyl-CoA (n-C16:0CoA) -> 1-hexadecanoyl-sn-glycerol 3-phosphate + Coenzyme A  (cytosol)
   Genes: CRv4_Au5.s6.g12863.t1

109. 1-hexadecanoyl-sn-glycerol 3-phosphate O-acyltransferase ((11Z)-C18:1) (CoA substrate)
   1-hexadecanoyl-sn-glycerol 3-phosphate + (11Z)-octadecenoyl-coa -> Coenzyme A + 1-hexadecanoyl,2-(11Z)-octadecenoyl-sn-glycerol 3-phosphate  (cytosol)
   Genes: CRv4_Au5.s2.g9504.t1

110. phosphatidate phosphatase (16:0/18:1(11Z))
   H2O + 1-hexadecanoyl,2-(11Z)-octadecenoyl-sn-glycerol 3-phosphate -> 1,2-Diacyl-sn-glycerol (1-hexadecanoyl,2-(11Z)-octadecenoyl, 16:0/18:1(11Z)) + Phosphate  (cytosol)

111. acyl-CoA: diacylglycerol acyltransferase (16:0)
   1,2-Diacyl-sn-glycerol (1-hexadecanoyl,2-(11Z)-octadecenoyl, 16:0/18:1(11Z)) + Palmitoyl-CoA (n-C16:0CoA) -> Coenzyme A + Triacylglycerol (16:0/18:1(11Z)/16:0)  (cytosol)
   Genes: CRv4_Au5.s1.g1886.t1 or CRv4_Au5.s12.g4218.t1 or CRv4_Au5.s3.g11242.t1

112. triacylglycerol acylhydrolase (16:0/18:1(11Z)/16:0)
   H2O + Triacylglycerol (16:0/18:1(11Z)/16:0) -> 1,2-Diacyl-sn-glycerol (1-hexadecanoyl,2-(11Z)-octadecenoyl, 16:0/18:1(11Z)) + H+ + Hexadecanoate (n-C16:0)  (cytosol)
   Genes: CRv4_Au5.s1.g1020.t1 or CRv4_Au5.s1.g2116.t1 or CRv4_Au5.s14.g5292.t1 or CRv4_Au5.s14.g5372.t1 or CRv4_Au5.s2.g9351.t1 or CRv4_Au5.s3.g11014.t1 or CRv4_Au5.s5.g12039.t1 or CRv4_Au5.s6.g12901.t1 or CRv4_Au5.s7.g13939.t1 or CRv4_Au5.s27.g10015.t1

113. acyl-CoA: diacylglycerol acyltransferase (18:0)
   1,2-Diacyl-sn-glycerol (1-hexadecanoyl,2-(11Z)-octadecenoyl, 16:0/18:1(11Z)) + octadecanoyl-coa -> Coenzyme A + Triacylglycerol (16:0/18:1(11Z)/18:0)  (cytosol)
   Genes: CRv4_Au5.s1.g1886.t1 or CRv4_Au5.s12.g4218.t1 or CRv4_Au5.s3.g11242.t1

114. triacylglycerol acylhydrolase (16:0/18:1(11Z)/18:0)
   H2O + Triacylglycerol (16:0/18:1(11Z)/18:0) -> 1,2-Diacyl-sn-glycerol (1-hexadecanoyl,2-(11Z)-octadecenoyl, 16:0/18:1(11Z)) + H+ + octadecanoate (n-C18:0)  (cytosol)
   Genes: CRv4_Au5.s1.g1020.t1 or CRv4_Au5.s1.g2116.t1 or CRv4_Au5.s14.g5292.t1 or CRv4_Au5.s14.g5372.t1 or CRv4_Au5.s2.g9351.t1 or CRv4_Au5.s3.g11014.t1 or CRv4_Au5.s5.g12039.t1 or CRv4_Au5.s6.g12901.t1 or CRv4_Au5.s7.g13939.t1 or CRv4_Au5.s27.g10015.t1

115. acyl-CoA: diacylglycerol acyltransferase (18:1(11Z))
   1,2-Diacyl-sn-glycerol (1-hexadecanoyl,2-(11Z)-octadecenoyl, 16:0/18:1(11Z)) + (11Z)-octadecenoyl-coa -> Coenzyme A + Triacylglycerol (16:0/18:1(11Z)/18:1(11Z))  (cytosol)
   Genes: CRv4_Au5.s1.g1886.t1 or CRv4_Au5.s12.g4218.t1 or CRv4_Au5.s3.g11242.t1

116. triacylglycerol acylhydrolase (16:0/18:1(11Z)/18:1(11Z))
   H2O + Triacylglycerol (16:0/18:1(11Z)/18:1(11Z)) -> 1,2-Diacyl-sn-glycerol (1-hexadecanoyl,2-(11Z)-octadecenoyl, 16:0/18:1(11Z)) + H+ + octadecenoate (18:1(11Z))  (cytosol)
   Genes: CRv4_Au5.s1.g1020.t1 or CRv4_Au5.s1.g2116.t1 or CRv4_Au5.s14.g5292.t1 or CRv4_Au5.s14.g5372.t1 or CRv4_Au5.s2.g9351.t1 or CRv4_Au5.s3.g11014.t1 or CRv4_Au5.s5.g12039.t1 or CRv4_Au5.s6.g12901.t1 or CRv4_Au5.s7.g13939.t1 or CRv4_Au5.s27.g10015.t1

Subsystem: Glycerolipid metabolism